EC 2.3.1.282: phenolphthiocerol/phthiocerol/phthiodiolone dimycocerosyl transferase

Reaction catalysed:
- 2 a mycocerosyl-[mycocerosic acid synthase] + a phthiocerol = a dimycocerosyl phthiocerol + 2 holo-[mycocerosic acid synthase]
- 2 a mycocerosyl-[mycocerosic acid synthase] + a phthiodiolone = a dimycocerosyl phthiodiolone + 2 holo-[mycocerosic acid synthase]
- 2 a mycocerosyl-[mycocerosic acid synthase] + a phenolphthiocerol = a dimycocerosyl phenolphthiocerol + 2 holo-[mycocerosic acid synthase]
Comments:
- The enzyme, present in certain pathogenic species of mycobacteria, catalyzes the transfer of mycocerosic acids to the two hydroxyl groups at the common lipid core of phthiocerol, phthiodiolone, and phenolphthiocerol, forming dimycocerosate esters.
- The fatty acid precursors of mycocerosic acids are activated by EC 6.2.1.49, which loads them onto EC 2.3.1.111.
- That enzyme extends the precursors to form mycocerosic acids that remain attached until transferred by EC 2.3.1.282.
Class: Transferases (EC 2.-.-.-) > Acyltransferases (EC 2.3.-.-) > Transferring groups other than amino-acyl groups (EC 2.3.1.-)

Swiss-Prot proteins (11 in 11 organisms):
- Mycobacterium bovis (strain ATCC BAA-935 / AF2122/97): papA5 (Q02279)
- Mycobacterium bovis (strain BCG / Pasteur 1173P2): papA5 (A1KMT4)
- Mycobacterium leprae (strain TN): papA5 (Q49939)
- Mycobacterium sp. (strain JLS): papA5 (A3Q0G0)
- Mycobacterium sp. (strain KMS): papA5 (A1UGV8)
- Mycobacterium sp. (strain MCS): papA5 (Q1B849)
- Mycobacterium tuberculosis (strain ATCC 25177 / H37Ra): papA5 (A5U6U6)
- Mycobacterium tuberculosis (strain ATCC 25618 / H37Rv): papA5 (P9WIN5)
- Mycobacterium tuberculosis (strain CDC 1551 / Oshkosh): papA5 (P9WIN4)
- Mycobacterium ulcerans (strain Agy99): papA5 (A0PQ31)
- Mycolicibacterium vanbaalenii (strain DSM 7251 / JCM 13017 / BCRC 16820 / KCTC 9966 / NRRL B-24157 / PYR-1) (Mycobacterium vanbaalenii): papA5 (A1T9S1)
